Organism: Janthinobacterium sp. (strain Marseille) (Minibacterium massiliensis)

Sub-pathway: L-isoleucine from 2-oxobutanoate
Step 2 of 4: Ketol-acid reductoisomerase (NADP(+)), gene ilvC (mma_2148), UniProt A6SZZ1, EC 1.1.1.86
  (2R)-2,3-dihydroxy-3-methylbutanoate + NADP(+) = (2S)-2-acetolactate + NADPH + H(+) [RHEA:22068]
  (2R,3R)-2,3-dihydroxy-3-methylpentanoate + NADP(+) = (S)-2-ethyl-2-hydroxy-3-oxobutanoate + NADPH + H(+) [RHEA:13493]
  Cofactors: Mg(2+)
  Function: Involved in the biosynthesis of branched-chain amino acids (BCAA). Catalyzes an alkyl-migration followed by a ketol-acid reduction of (S)-2-acetolactate (S2AL) to yield (R)-2,3-dihydroxy-isovalerate. In the isomerase reaction, S2AL is rearranged via a Mg-dependent methyl migration to produce 3-hydroxy-3-methyl-2-ketobutyrate (HMKB). In the reductase reaction, this 2-ketoacid undergoes a metal-dependent reduction by NADPH to yield (R)-2,3-dihydroxy-isovalerate.
  Evidence for the pathway: by sequence model
Step 3 of 4: Dihydroxy-acid dehydratase, gene ilvD (mma_0652), UniProt A6SVP5, EC 4.2.1.9
  (2R)-2,3-dihydroxy-3-methylbutanoate => 3-methyl-2-oxobutanoate + H2O [RHEA:24809]
  (2R,3R)-2,3-dihydroxy-3-methylpentanoate => (S)-3-methyl-2-oxopentanoate + H2O [RHEA:27694]
  Cofactors: [2Fe-2S] cluster, Mg(2+)
  Evidence for the pathway: by sequence model

Pathway: L-isoleucine biosynthesis (amino-acid biosynthesis) in Janthinobacterium sp. (strain Marseille) (Minibacterium massiliensis).
